An overview of Cdc42 regulation during mating
Functional genomics in the study of yeast cell polarity: moving in the right direction. Erin Styles, et al. Philos Trans R Soc Lond B Biol Sci. 2013 Nov 5;368(1629):20130118. PMC3785969, F2

An overview of Cdc42 regulation during mating. (a) Mating begins after exposure to mating pheromone from cells of the opposite mating type, which leads to the outgrowth of a mating projection, or ‘shmoo’. (b) The same Cdc42-based machinery used in budding drives polarized cell growth and shmoo formation during mating. In addition to regulating polarized secretion, Cdc42 also regulates the mating MAPK signalling pathway to turn on mating-specific genes required for cell fusion and the cyclin-dependent kinase inhibitor Far1, leading to G1 arrest.

Candidate Homo sapiens genes, from OCR of the figure and alias matching: CDC42, FAR1
